A KEGG ortholog group

## Reactions catalysed
- Validamine 7-phosphate + NDP-1-epi-valienol <=> Validoxylamine A 7'-phosphate + NDP (R11239)
- NDP-1-epi-valienol + 2-Amino-1,5-anhydro-2-deoxyglucitol <=> Salbostatin 6'-phosphate + NDP (R11250)
- GDP-valienol + Validamine 7-phosphate <=> Validoxylamine A 7'-phosphate + GDP (R11497)

## Pathways
- Acarbose and validamycin biosynthesis (map00525)
- Metabolic pathways (map01100)
- Biosynthesis of secondary metabolites (map01110)

## Modules
- Validamycin A biosynthesis, sedoheptulopyranose-7P => validamycin A (M00815)

## Functional classification
- Enzymes > 2. Transferases > 2.5  Transferring alkyl or aryl groups, other than methyl groups > 2.5.1  Transferring alkyl or aryl groups, other than methyl groups (only sub-subclass identified to date) > 2.5.1.135  this ortholog

This ortholog is validamine 7-phosphate valienyltransferase.
KEGG ortholog K20436
Symbol: valL, salC
EC: 2.5.1.135

## Cross-references
- COG: COG0380

## References
- Zheng L et al. Structural and functional analysis of validoxylamine A 7'-phosphate synthase ValL involved in validamycin A biosynthesis. PLoS One 7:e32033 (2012) doi:10.1371/journal.pone.0032033
- Bai L et al. Functional analysis of the validamycin biosynthetic gene cluster and engineered production of validoxylamine A. Chem Biol 13:387-97 (2006) doi:10.1016/j.chembiol.2006.02.002
